RPL23AP57 (Homo sapiens): relations recorded in Comparative Toxicogenomics Database

RPL23AP57 is affected by chloropicrin [PMID 26352163].